Left side:
- D-fructopyranose (outside): CHEBI:37714; formula C6H12O6, charge 0; SMILES OCC1(O)OC[C@@H](O)[C@@H](O)[C@@H]1O
- Na(+) [sodium(1+)] (outside): CHEBI:29101; formula Na, charge 1; SMILES [Na+]
Right side:
- D-fructopyranose (inside): CHEBI:37714; formula C6H12O6, charge 0; SMILES OCC1(O)OC[C@@H](O)[C@@H](O)[C@@H]1O
- Na(+) [sodium(1+)] (inside): CHEBI:29101; formula Na, charge 1; SMILES [Na+]
Reaction SMILES (left to right): OCC1(O)OC[C@@H](O)[C@@H](O)[C@@H]1O.[Na+]>>OCC1(O)OC[C@@H](O)[C@@H](O)[C@@H]1O.[Na+]
Status: approved, transport across a membrane, chemically balanced.

Enzymes curated in Swiss-Prot (5 proteins, 5 organisms):
- Homo sapiens (Human): SLC5A10, Sodium/mannose cotransporter SLC5A10 (A0PJK1; physiological direction left-to-right; experimental; PMID:22212718, PMID:23451068)
- Mus musculus (Mouse): Slc5a10, Sodium/mannose cotransporter SLC5A10 (Q5SWY8; physiological direction left-to-right; experimental; PMID:23451068)
- Bos taurus (Bovine): SLC5A10, Sodium/mannose cotransporter SLC5A10 (Q6R4Q5; physiological direction left-to-right; by similarity)
- Oryctolagus cuniculus (Rabbit): SLC5A10, Sodium/mannose cotransporter SLC5A10 (Q28610; physiological direction left-to-right; by similarity)
- Sus scrofa (Pig): SLC5A10, Sodium/mannose cotransporter SLC5A10 (Q5FY69; physiological direction left-to-right; by similarity)

Literature: PMID:24573086, PMID:22212718, PMID:23451068

These participants make up RHEA:72915: D-fructopyranose(out) + Na(+)(out) = D-fructopyranose(in) + Na(+)(in)
